Scheme of the metabolic pathway of ACS94 leading to thiols (Cys and ACS98), symmetrical disulphides (ACS96, ACS97), asymmetrical disulphides (ACS94-Cys and ACS99)
The new H2S-releasing compound ACS94 exerts protective effects through the modulation of thiol homoeostasis. Daniela Giustarini, et al. J Enzyme Inhib Med Chem. 2018;33(1):1392-1404. PMC6127811, F2

Automatic matches of the figure's words to Mus musculus gene names (unchecked): hs, oh, Os, Sis
